Reactions with no subsystem in Corynebacterium glutamicum ATCC 13032 (part 4 of 5)
Subsystem of iCBG21FR (BioModels MODEL2102050001), a genome-scale metabolic model of Corynebacterium glutamicum ATCC 13032. It holds 667 reactions and 241 genes.

- Magnesium [extracellular space] -> Magnesium [cytosol]. Magnesium transport in/out via permease (no H+), encoded by lcl_NC_006958_1_prot_WP_003863396_1_224 or lcl_NC_006958_1_prot_WP_011013358_1_62.
- H2O + Two linked disacharide tetrapeptide murein units (uncrosslinked, middle of chain) -> D-Alanine + Two linked disacharide tetrapeptide and tripeptide murein units (uncrosslinked, middle of chain) in the periplasm. Murein L,D-carboxypeptidase (murein4p4p) (periplasm) (EC 3.4.17.13), no gene assigned.
- D-Alanine [periplasm] + H+ [periplasm] -> D-Alanine [cytosol] + H+ [cytosol]. D-alanine transport in via proton symport (periplasm), encoded by lcl_NC_006958_1_prot_WP_080558826_1_458.
- Two linked disacharide tetrapeptide and tripeptide murein units (uncrosslinked, middle of chain) -> N-Acetyl-D-glucosamine(anhydrous)N-Acetylmuramyl-tripeptide + N-Acetyl-D-glucosamine(anhydrous)N-Acetylmuramyl-tetrapeptide in the periplasm. Murein lytic transglycosylase (murein4p3p) (periplasm), no gene assigned.
- H2O + N-Acetyl-D-glucosamine(anhydrous)N-Acetylmuramyl-tripeptide -> N-Acetyl-D-glucosamine(anhydrous)N-Acetylmuramic acid + L-alanine-D-glutamate-meso-2,6-diaminoheptanedioate in the periplasm. N-Acetyl-D-glucosamine(anhydrous)N-Acetylmuramyl-tripeptide amidase (periplasm), no gene assigned.
- H2O + N-Acetyl-D-glucosamine(anhydrous)N-Acetylmuramyl-tetrapeptide -> N-Acetyl-D-glucosamine(anhydrous)N-Acetylmuramic acid + L-alanine-D-glutamate-meso-2,6-diaminoheptanedioate-D-alanine in the periplasm. N-Acetyl-D-glucosamine(anhydrous)N-Acetylmuramyl-tetrapeptide amidase (periplasm), no gene assigned.
- H2O + Two disacharide linked murein units, pentapeptide corsslinked tripeptide (A2pm->A2pm) (middle of chain) -> Two linked disacharide pentapeptide and tripeptide murein units (uncrosslinked, middle of chain) in the periplasm. Murein L,D-endopeptidase (murein5px3p) (periplasm), encoded by lcl_NC_006958_1_prot_WP_011013579_1_334 or lcl_NC_006958_1_prot_WP_011013932_1_834.
- Maltoheptaose + H2O -> D-Glucose + Maltohexaose in the cytosol. Maltodextrin glucosidase (maltoheptaose) (EC 3.2.1.20), encoded by lcl_NC_006958_1_prot_WP_011013948_1_864.
- Maltohexaose + H2O -> D-Glucose + Maltopentaose in the cytosol. Maltodextrin glucosidase (maltohexaose) (EC 3.2.1.20), encoded by lcl_NC_006958_1_prot_WP_011013948_1_864.
- H2O + Maltopentaose -> Maltotetraose + D-Glucose in the cytosol. Maltodextrin glucosidase (maltopentaose) (EC 3.2.1.20, 3.2.1.74), encoded by lcl_NC_006958_1_prot_WP_011013948_1_864.
- Maltotetraose + H2O -> D-Glucose + Maltotriose in the cytosol. Maltodextrin glucosidase (maltotetraose), encoded by lcl_NC_006958_1_prot_WP_011013948_1_864.
- Maltotriose + H2O -> D-Glucose + Maltose in the cytosol. Maltodextrin glucosidase (maltotriose) (EC 3.2.1.20), encoded by lcl_NC_006958_1_prot_WP_011013948_1_864.
- Three disacharide linked murein units (tetrapeptide crosslinked tetrapeptide (A2pm->D-ala), one uncrosslinked tetrapaptide) (middle of chain) -> N-Acetyl-D-glucosamine(anhydrous)N-Acetylmuramyl-tetrapeptide + Two disacharide linked murein units, tetrapeptide corsslinked tetrapeptide (A2pm->D-ala) (middle of chain) in the periplasm. Murein lytic transglycosylase (murein4px4p4p) (periplasm), no gene assigned.
- H+ + (S)-Methylmalonyl-CoA -> Propanoyl-CoA + CO2 in the cytosol. Methylmalonyl-CoA decarboxylase (EC 4.1.1.9, 4.1.1.41), no gene assigned.
- Propanoyl-CoA + H2O + Oxaloacetate -> 2-Methylcitrate + H+ + CoA in the cytosol. 2-methylcitrate synthase (EC 2.3.3.5), no gene assigned.
- D-Mannonate -> 2-Dehydro-3-deoxy-D-gluconate + H2O in the cytosol. D-mannonate hydrolyase (EC 4.2.1.8), no gene assigned.
- 3-Methyl-2-oxobutanoate + H2O + 5,10-Methylenetetrahydrofolate -> 2-Dehydropantoate + 5,6,7,8-Tetrahydrofolate in the cytosol. 3-methyl-2-oxobutanoate hydroxymethyltransferase (EC 2.1.2.11), encoded by lcl_NC_006958_1_prot_WP_011265464_1_115.
- 2 Undecaprenyl-diphospho-N-acetylmuramoyl-(N-acetylglucosamine)-L-ala-D-glu-meso-2,6-diaminopimeloyl-D-ala-D-ala [cytosol] -> 2 Undecaprenyl diphosphate [cytosol] + Two linked disacharide pentapeptide murein units (uncrosslinked, middle of chain) [periplasm] + 2 H+ [cytosol]. Murein polymerizing transglycosylase, encoded by lcl_NC_006958_1_prot_WP_011013529_1_276 or lcl_NC_006958_1_prot_WP_011015547_1_2855 or lcl_NC_006958_1_prot_WP_011015622_1_2951.
- Undecaprenyl-diphospho-N-acetylmuramoyl-(N-acetylglucosamine)-L-ala-D-glu-meso-2,6-diaminopimeloyl-D-ala-D-ala [cytosol] + Two linked disacharide pentapeptide murein units (uncrosslinked, middle of chain) [periplasm] -> Undecaprenyl diphosphate [cytosol] + H+ [cytosol] + Three linked disacharide pentapeptide murein units (uncrosslinked, middle of chain) [periplasm]. Murein polymerizing transglycosylase 2 (three linked units), encoded by lcl_NC_006958_1_prot_WP_011013529_1_276 or lcl_NC_006958_1_prot_WP_011015622_1_2951.
- 2 Undecaprenyl-diphospho-N-acetylmuramoyl-(N-acetylglucosamine)-L-ala-D-glu-meso-2,6-diaminopimeloyl-D-ala-D-ala -> Two linked disacharide pentapeptide murein units (uncrosslinked, middle of chain) + 2 Undecaprenyl diphosphate + 2 H+ in the extracellular space. Murein polymerizing transglycosylase, encoded by lcl_NC_006958_1_prot_WP_011013529_1_276.
- Two linked disacharide pentapeptide murein units (uncrosslinked, middle of chain) -> Two disacharide linked murein units, pentapeptide crosslinked tetrapeptide (A2pm->D-ala) (middle of chain) + D-Alanine in the extracellular space. Murein crosslinking transpeptidase 1A:(A2pm->D-ala) (periplasm), encoded by lcl_NC_006958_1_prot_WP_011013529_1_276.
- Two linked disacharide pentapeptide murein units (uncrosslinked, middle of chain) -> Two disacharide linked murein units, pentapeptide corsslinked tripeptide (A2pm->A2pm) (middle of chain) + D-Alanyl-D-alanine in the extracellular space. Murein crosslinking transpeptidase 1B:(A2pm->A2pm) (periplasm), encoded by lcl_NC_006958_1_prot_WP_011013529_1_276.
- Two linked disacharide pentapeptide murein units (uncrosslinked, middle of chain) + Undecaprenyl-diphospho-N-acetylmuramoyl-(N-acetylglucosamine)-L-ala-D-glu-meso-2,6-diaminopimeloyl-D-ala-D-ala -> Undecaprenyl diphosphate + Three linked disacharide pentapeptide murein units (uncrosslinked, middle of chain) + H+ in the extracellular space. Murein polymerizing transglycosylase 2 (three linked units), encoded by lcl_NC_006958_1_prot_WP_011013529_1_276.
- Three linked disacharide pentapeptide murein units (uncrosslinked, middle of chain) -> 2 D-Alanine + Three disacharide linked murein units (pentapeptide crosslinked tetrapeptide (A2pm->D-ala) tetrapeptide corsslinked tetrapeptide (A2pm->D-ala)) (middle of chain) in the extracellular space. Murein crosslinking transpeptidase 1A:(A2pm->D-ala) (periplasm), encoded by lcl_NC_006958_1_prot_WP_011013529_1_276.
- ATP [cytosol] + Sodium [cytosol] + H2O [cytosol] -> Phosphate [cytosol] + H+ [cytosol] + Sodium [extracellular space] + ADP [cytosol]. Sodium transport out via ABC system (EC 3.6.3.15, 3.6.3.7), encoded by lcl_NC_006958_1_prot_WP_003861735_1_1916.
- H2O + N-Acetyl-L-glutamate 5-semialdehyde -> Acetate + L-Glutamate 5-semialdehyde in the cytosol. N-acetylornithine deacetylase, encoded by lcl_NC_006958_1_prot_WP_011015336_1_2602.
- L-Glutamate 5-semialdehyde -> H2O + H+ + 1-Pyrroline-5-carboxylate in the cytosol. L-glutamate 5-semialdehyde dehydratase (spontaneous), spontaneous (no gene).
- H2O + L-Glutamate 5-semialdehyde + NAD+ -> L-Glutamate + NADH + 2 H+ in the cytosol. PUTA3 (EC 1.5.1.12, 1.2.1.88), encoded by lcl_NC_006958_1_prot_WP_011013390_1_100.
- NAD+ + H2O -> H+ + ADPribose + Nicotinamide in the cytosol. NAD nucleosidase (EC 3.5.1.-, 3.2.2.5, 3.2.2.6), no gene assigned.
- ADPribose + H2O -> Alpha-D-Ribose 5-phosphate + AMP + 2 H+ in the cytosol. ADPribose diphosphatase (EC 3.6.1.13), encoded by lcl_NC_006958_1_prot_WP_003854931_1_1118 or lcl_NC_006958_1_prot_WP_003859635_1_2107 or lcl_NC_006958_1_prot_WP_011014097_1_1037 or lcl_NC_006958_1_prot_WP_011014349_1_1378.
- Alpha-D-Ribose 5-phosphate + H2O -> D-Ribose + Phosphate in the cytosol. Ribose 5-phosphate phosphatase, encoded by lcl_NC_006958_1_prot_WP_003858506_1_891.
- NAD+ + NADPH -> NADH + NADP+ in the cytosol. NAD transhydrogenase (EC 1.6.1.2, 1.6.1.3, 1.6.1.1), encoded by lcl_NC_006958_1_prot_WP_011015264_1_2512.
- Sodium [cytosol] + H+ [extracellular space] -> H+ [cytosol] + Sodium [extracellular space]. Sodium proton antiporter  HNA is 11, encoded by lcl_NC_006958_1_prot_WP_003853720_1_2605 or lcl_NC_006958_1_prot_WP_011014107_1_1049 or lcl_NC_006958_1_prot_WP_011014364_1_1395 or lcl_NC_006958_1_prot_WP_011015337_1_2604 or lcl_NC_006958_1_prot_WP_011265998_1_2606 or (lcl_NC_006958_1_prot_WP_003853720_1_2605 and lcl_NC_006958_1_prot_WP_011013519_1_265 and lcl_NC_006958_1_prot_WP_011015337_1_2604) or (lcl_NC_006958_1_prot_WP_003853720_1_2605 and lcl_NC_006958_1_prot_WP_011015337_1_2604 and lcl_NC_006958_1_prot_WP_011265998_1_2606) or (lcl_NC_006958_1_prot_WP_003853711_1_2609 and lcl_NC_006958_1_prot_WP_003853720_1_2605 and lcl_NC_006958_1_prot_WP_011013519_1_265 and lcl_NC_006958_1_prot_WP_011015337_1_2604) or (lcl_NC_006958_1_prot_WP_003853711_1_2609 and lcl_NC_006958_1_prot_WP_003853720_1_2605 and lcl_NC_006958_1_prot_WP_011015337_1_2604 and lcl_NC_006958_1_prot_WP_011265998_1_2606).
- Sodium [cytosol] + H+ [periplasm] -> Sodium [periplasm] + H+ [cytosol]. Sodium transport out via proton antiport (cytoplasm to periplasm), encoded by lcl_NC_006958_1_prot_WP_011014107_1_1049 or lcl_NC_006958_1_prot_WP_011014364_1_1395.
- H+ + Ammonium hydroxide <-> Ammonium + H2O in the cytosol. NH4OH dissociation, no gene assigned.
- Ammonium [extracellular space] <-> Ammonium [cytosol]. Ammonia reversible transport, encoded by lcl_NC_006958_1_prot_WP_011014854_1_1956 (can also be spontaneous).
- Ammonium [extracellular space] <-> Ammonium [periplasm]. Ammonia transport via diffusion (extracellular to periplasm), spontaneous (no gene).
- Ammonium [periplasm] <-> Ammonium [cytosol]. Ammonia reversible transport (periplasm), spontaneous (no gene).
- ATP [cytosol] + Nickel [cytosol] + H2O [cytosol] -> Nickel [periplasm] + Phosphate [cytosol] + H+ [cytosol] + ADP [cytosol]. Nickle (Ni+2) ABC transporter (periplasm) (EC 3.6.3.24), encoded by lcl_NC_006958_1_prot_WP_011015537_1_2842.
- Nickel [extracellular space] <-> Nickel [periplasm]. Nickel transport via diffusion (extracellular to periplasm), spontaneous (no gene).
- H+ [periplasm] + Nickel [cytosol] -> H+ [cytosol] + Nickel [periplasm]. Nickle (Ni+2) transport out via proton antiport (periplasm), encoded by lcl_NC_006958_1_prot_WP_011014254_1_1243.
- Nitrate [extracellular space] <-> Nitrate [periplasm]. Nitrate transport via diffusion (extracellular to periplasm), no gene assigned.
- Nitric oxide [extracellular space] <-> Nitric oxide [cytosol]. NO transport (diffusion), no gene assigned.
- NADH + 2 Nitric oxide + 2 O2 -> NAD+ + H+ + 2 Nitrate in the cytosol. Nitric oxide dioxygenase (EC 1.14.12.17), encoded by lcl_NC_006958_1_prot_WP_011015425_1_2711.
- 2 Nitric oxide + 2 O2 + NADPH -> H+ + 2 Nitrate + NADP+ in the cytosol. Nitric oxide dioxygenase (EC 1.14.12.17), encoded by lcl_NC_006958_1_prot_WP_011015425_1_2711.
- Nicotinate D-ribonucleotide + H2O -> Nicotinate D-ribonucleoside + Phosphate in the cytosol. 5'-nucleotidase (EC 3.1.3.5, 3.1.3.-), no gene assigned.
- O2 [extracellular space] <-> O2 [cytosol]. O2 transport  diffusion, spontaneous (no gene).
- O2 [periplasm] <-> O2 [cytosol]. O2 transport via diffusion (periplasm), spontaneous (no gene).
- NAD+ + CoA + 2-Oxobutanoate -> NADH + Propanoyl-CoA + CO2 in the cytosol. 2-Oxobutanoate dehydrogenase, cytosolic, encoded by lcl_NC_006958_1_prot_WP_042383473_1_2879.
- Octadecanoate (n-C18:0) [extracellular space] -> Octadecanoate (n-C18:0) [periplasm]. Octadecanoate transport via facilitated irreversible diffusion (extracellular to periplasm), no gene assigned.
- Octanoate (n-C8:0) [extracellular space] <-> Octanoate (n-C8:0) [periplasm]. Octanoate transport via diffusion (extracellular to periplasm), no gene assigned.
- ATP [cytosol] + H+ [periplasm] + CoA [cytosol] + Octanoate (n-C8:0) [periplasm] -> AMP [cytosol] + Octanoyl-CoA (n-C8:0CoA) [cytosol] + H+ [cytosol] + Diphosphate [cytosol]. Fatty-acid-CoA ligase (octanoate transport via vectoral Co-A coupling), encoded by lcl_NC_006958_1_prot_WP_011013532_1_281 or lcl_NC_006958_1_prot_WP_011265702_1_1162.
- H2O + Octanoyl-CoA (n-C8:0CoA) -> Octanoate (n-C8:0) + H+ + CoA in the cytosol. Fatty-acid-CoA thioesterase (octanoate), no gene assigned.
- CoA + 3-Methyl-2-oxobutanoate + NAD+ -> NADH + Isobutyryl-CoA + CO2 in the cytosol. 2-oxoisovalerate dehydrogenase (acylating; 3-methyl-2-oxobutanoate) (EC 1.2.1.25), encoded by lcl_NC_006958_1_prot_WP_042383473_1_2879.
- (S)-3-Methyl-2-oxopentanoate + NAD+ + CoA -> 2-Methylbutanoyl-CoA + CO2 + NADH in the cytosol. 2-oxoisovalerate dehydrogenase (acylating; 3-methyl-2-oxopentanoate) (EC 1.2.1.25, 1.2.1.-), encoded by lcl_NC_006958_1_prot_WP_042383473_1_2879.
- H+ + 3-Carboxy-4-methyl-2-oxopentanoate -> CO2 + 4-Methyl-2-oxopentanoate in the cytosol. 2-Oxo-4-methyl-3-carboxypentanoate decarboxylation (EC 1.1.1.85), spontaneous (no gene).
- 4-Methyl-2-oxopentanoate + NAD+ + CoA -> NADH + CO2 + Isovaleryl-CoA in the cytosol. 2-oxoisovalerate dehydrogenase (acylating; 4-methyl-2-oxopentaoate) (EC 1.2.1.25, 1.2.1.-), encoded by lcl_NC_006958_1_prot_WP_042383473_1_2879.
- ATP [cytosol] + H2O [cytosol] + Ornithine [extracellular space] -> Ornithine [cytosol] + Phosphate [cytosol] + H+ [cytosol] + ADP [cytosol]. Ornithine transport via ABC system (EC 3.6.3.21), encoded by lcl_NC_006958_1_prot_WP_003858826_1_1288.
- ATP + CoA + Oxalate -> Oxalyl-CoA + AMP + Diphosphate in the cytosol. OXACOAL (EC 6.2.1.8), no gene assigned.
- Oxalyl-CoA + H+ -> Formyl-CoA + CO2 in the cytosol. Oxalyl-CoA decarboxylase (EC 4.1.1.8), no gene assigned.
- Formyl-CoA + H2O -> H+ + Formate + CoA in the cytosol. Formyl coa hydrolase (EC 3.1.2.10), encoded by lcl_NC_006958_1_prot_WP_011014521_1_1616.
- Phenylacetic acid [extracellular space] <-> Phenylacetic acid [periplasm]. Phenylacetic acid transport via outer membrane porin, encoded by lcl_NC_006958_1_prot_WP_011013439_1_166.
- Sodium [periplasm] + Phenylacetic acid [periplasm] <-> Sodium [cytosol] + Phenylacetic acid [cytosol]. Phenylacetic acid transport via sodium symport MSF, encoded by lcl_NC_006958_1_prot_WP_011013917_1_810.
- Pyridoxine 5'-phosphate + H2O -> Pyridoxine + Phosphate in the cytosol. Pyridoxine 5-phosphate phosphatase (EC 3.1.3.74), encoded by lcl_NC_006958_1_prot_WP_003853955_1_2498 or lcl_NC_006958_1_prot_WP_011015468_1_2761 or lcl_NC_006958_1_prot_WP_011265914_1_2139.
- D-Glucosamine 1-phosphate <-> D-Glucosamine 6-phosphate in the cytosol. Phosphoglucosamine mutase (EC 5.4.2.10), no gene assigned.
- 3-Phospho-D-glycerate <-> D-Glycerate 2-phosphate in the cytosol. PGM_1, encoded by lcl_NC_006958_1_prot_WP_003859329_1_2233.
- ATP [cytosol] + H2O [cytosol] + Phosphatidylglycerophosphate (dihexadecanoyl, n-C16:0) [cytosol] -> Phosphatidylglycerophosphate (dihexadecanoyl, n-C16:0) [periplasm] + Phosphate [cytosol] + H+ [cytosol] + ADP [cytosol]. Phosphatidylglycerophosphate transport via ABC system (n-C16:0, periplasm), encoded by lcl_NC_006958_1_prot_WP_011014011_1_937 or lcl_NC_006958_1_prot_WP_011014362_1_1393 or lcl_NC_006958_1_prot_WP_011015020_1_2182.
- H2O + Phosphatidylglycerophosphate (dihexadecanoyl, n-C16:0) -> Phosphatidylglycerol (dihexadecanoyl, n-C16:0) + Phosphate in the periplasm. Phosphatidylglycerol phosphate phosphatase (periplasm, n-C16:0) (EC 3.1.3.27), no gene assigned.
- H2O + Phosphatidylglycerophosphate (dihexadecanoyl, n-C16:0) -> Phosphatidylglycerol (dihexadecanoyl, n-C16:0) + Phosphate in the cytosol. Phosphatidylglycerol phosphate phosphatase (n-C16:0) (EC 3.1.3.27), no gene assigned.
- ATP [cytosol] + H2O [cytosol] + Phosphatidylglycerol (dihexadecanoyl, n-C16:0) [cytosol] -> ADP [cytosol] + H+ [cytosol] + Phosphatidylglycerol (dihexadecanoyl, n-C16:0) [periplasm] + Phosphate [cytosol]. Phosphatidylglycerol transport via ABC system (n-C16:0, periplasm), encoded by lcl_NC_006958_1_prot_WP_011014011_1_937 or lcl_NC_006958_1_prot_WP_011014362_1_1393 or lcl_NC_006958_1_prot_WP_011015020_1_2182.
- CDP-1,2-didodecanoylglycerol + Glycerol 3-phosphate -> H+ + CMP + Phosphatidylglycerophosphate (didodecanoyl, n-C12:0) in the cytosol. Phosphatidylglycerol synthase (n-C12:0) (EC 2.7.8.5), no gene assigned.
- H2O + Phosphatidylglycerophosphate (didodecanoyl, n-C12:0) -> Phosphatidylglycerol (didodecanoyl, n-C12:0) + Phosphate in the cytosol. Phosphatidylglycerol phosphate phosphatase (n-C14:0) (EC 3.1.3.27), no gene assigned.
- ATP [cytosol] + H2O [cytosol] + Phosphatidylglycerol (didodecanoyl, n-C12:0) [cytosol] -> Phosphatidylglycerol (didodecanoyl, n-C12:0) [periplasm] + H+ [cytosol] + ADP [cytosol] + Phosphate [cytosol]. Phosphatidylglycerol transport via ABC system (n-C12:0, periplasm), encoded by lcl_NC_006958_1_prot_WP_011014011_1_937 or lcl_NC_006958_1_prot_WP_011014362_1_1393 or lcl_NC_006958_1_prot_WP_011015020_1_2182.
- CDP-1,2-ditetradecanoylglycerol + Glycerol 3-phosphate -> Phosphatidylglycerophosphate (ditetradecanoyl, n-C14:0) + H+ + CMP in the cytosol. Phosphatidylglycerol synthase (n-C14:0), no gene assigned.
- ATP [cytosol] + H2O [cytosol] + Phosphatidylglycerophosphate (ditetradecanoyl, n-C14:0) [cytosol] -> Phosphatidylglycerophosphate (ditetradecanoyl, n-C14:0) [periplasm] + Phosphate [cytosol] + H+ [cytosol] + ADP [cytosol]. Phosphatidylglycerophosphate transport via ABC system (n-C14:0, periplasm), encoded by lcl_NC_006958_1_prot_WP_011014011_1_937 or lcl_NC_006958_1_prot_WP_011014362_1_1393 or lcl_NC_006958_1_prot_WP_011015020_1_2182.
- H2O + Phosphatidylglycerophosphate (ditetradecanoyl, n-C14:0) -> Phosphatidylglycerol (ditetradecanoyl, n-C14:0) + Phosphate in the periplasm. Phosphatidylglycerol phosphate phosphatase (periplasm, n-C14:0), no gene assigned.
- H2O + Phosphatidylglycerophosphate (ditetradecanoyl, n-C14:0) -> Phosphatidylglycerol (ditetradecanoyl, n-C14:0) + Phosphate in the cytosol. Phosphatidylglycerol phosphate phosphatase (n-C14:0), no gene assigned.
- ATP [cytosol] + Phosphatidylglycerol (ditetradecanoyl, n-C14:0) [cytosol] + H2O [cytosol] -> Phosphate [cytosol] + Phosphatidylglycerol (ditetradecanoyl, n-C14:0) [periplasm] + H+ [cytosol] + ADP [cytosol]. Phosphatidylglycerol transport via ABC system (n-C14:0, periplasm), encoded by lcl_NC_006958_1_prot_WP_011014011_1_937 or lcl_NC_006958_1_prot_WP_011014362_1_1393 or lcl_NC_006958_1_prot_WP_011015020_1_2182.
- CDP-1,2-dihexadec-9-enoylglycerol + Glycerol 3-phosphate -> H+ + CMP + Phosphatidylglycerophosphate (dihexadec-9-enoyl, n-C16:1) in the cytosol. Phosphatidylglycerol synthase (n-C16:1) (EC 2.7.8.5), no gene assigned.
- ATP [cytosol] + Phosphatidylglycerophosphate (dihexadec-9-enoyl, n-C16:1) [cytosol] + H2O [cytosol] -> Phosphatidylglycerophosphate (dihexadec-9-enoyl, n-C16:1) [periplasm] + Phosphate [cytosol] + H+ [cytosol] + ADP [cytosol]. Phosphatidylglycerophosphate transport via ABC system (n-C16:1, periplasm), encoded by lcl_NC_006958_1_prot_WP_011014011_1_937 or lcl_NC_006958_1_prot_WP_011014362_1_1393 or lcl_NC_006958_1_prot_WP_011015020_1_2182.
- H2O + Phosphatidylglycerophosphate (dihexadec-9-enoyl, n-C16:1) -> Phosphatidylglycerol (dihexadec-9-enoyl, n-C16:1) + Phosphate in the periplasm. Phosphatidylglycerol phosphate phosphatase (periplasm, n-C16:1) (EC 3.1.3.27), no gene assigned.
- H2O + Phosphatidylglycerophosphate (dihexadec-9-enoyl, n-C16:1) -> Phosphate + Phosphatidylglycerol (dihexadec-9-enoyl, n-C16:1) in the cytosol. Phosphatidylglycerol phosphate phosphatase (n-C16:1) (EC 3.1.3.27), no gene assigned.
- ATP [cytosol] + H2O [cytosol] + Phosphatidylglycerol (dihexadec-9-enoyl, n-C16:1) [cytosol] -> Phosphate [cytosol] + Phosphatidylglycerol (dihexadec-9-enoyl, n-C16:1) [periplasm] + H+ [cytosol] + ADP [cytosol]. Phosphatidylglycerol transport via ABC system (n-C16:1, periplasm), encoded by lcl_NC_006958_1_prot_WP_011014011_1_937 or lcl_NC_006958_1_prot_WP_011014362_1_1393 or lcl_NC_006958_1_prot_WP_011015020_1_2182.
- CDP-1,2-dioctadecanoylglycerol + Glycerol 3-phosphate -> H+ + CMP + Phosphatidylglycerophosphate (dioctadecanoyl, n-C18:0) in the cytosol. Phosphatidylglycerol synthase (n-C18:0) (EC 2.7.8.5), no gene assigned.
- ATP [cytosol] + Phosphatidylglycerophosphate (dioctadecanoyl, n-C18:0) [cytosol] + H2O [cytosol] -> Phosphatidylglycerophosphate (dioctadecanoyl, n-C18:0) [periplasm] + Phosphate [cytosol] + H+ [cytosol] + ADP [cytosol]. Phosphatidylglycerophosphate transport via ABC system (n-C18:0, periplasm), encoded by lcl_NC_006958_1_prot_WP_011014011_1_937 or lcl_NC_006958_1_prot_WP_011014362_1_1393 or lcl_NC_006958_1_prot_WP_011015020_1_2182.
- Phosphatidylglycerophosphate (dioctadecanoyl, n-C18:0) + H2O -> Phosphatidylglycerol (dioctadecanoyl, n-C18:0) + Phosphate in the periplasm. Phosphatidylglycerol phosphate phosphatase (periplasm, n-C18:0) (EC 3.1.3.27), no gene assigned.
- Phosphatidylglycerophosphate (dioctadecanoyl, n-C18:0) + H2O -> Phosphate + Phosphatidylglycerol (dioctadecanoyl, n-C18:0) in the cytosol. Phosphatidylglycerol phosphate phosphatase (n-C18:0) (EC 3.1.3.27), no gene assigned.
- ATP [cytosol] + Phosphatidylglycerol (dioctadecanoyl, n-C18:0) [cytosol] + H2O [cytosol] -> Phosphate [cytosol] + Phosphatidylglycerol (dioctadecanoyl, n-C18:0) [periplasm] + H+ [cytosol] + ADP [cytosol]. Phosphatidylglycerol transport via ABC system (n-C18:0, periplasm), encoded by lcl_NC_006958_1_prot_WP_011014011_1_937 or lcl_NC_006958_1_prot_WP_011014362_1_1393 or lcl_NC_006958_1_prot_WP_011015020_1_2182.
- CDP-1,2-dioctadec-11-enoylglycerol + Glycerol 3-phosphate -> H+ + CMP + Phosphatidylglycerophosphate (dioctadec-11-enoyl, n-C18:1) in the cytosol. Phosphatidylglycerol synthase (n-C18:1) (EC 2.7.8.5), no gene assigned.
- ATP [cytosol] + Phosphatidylglycerophosphate (dioctadec-11-enoyl, n-C18:1) [cytosol] + H2O [cytosol] -> Phosphate [cytosol] + H+ [cytosol] + ADP [cytosol] + Phosphatidylglycerophosphate (dioctadec-11-enoyl, n-C18:1) [periplasm]. Phosphatidylglycerophosphate transport via ABC system (n-C18:1, periplasm), encoded by lcl_NC_006958_1_prot_WP_011014011_1_937 or lcl_NC_006958_1_prot_WP_011014362_1_1393 or lcl_NC_006958_1_prot_WP_011015020_1_2182.
- H2O + Phosphatidylglycerophosphate (dioctadec-11-enoyl, n-C18:1) -> Phosphatidylglycerol (dioctadec-11-enoyl, n-C18:1) + Phosphate in the periplasm. Phosphatidylglycerol phosphate phosphatase (periplasm, n-C18:1) (EC 3.1.3.27), no gene assigned.
- Phosphatidylglycerophosphate (dioctadec-11-enoyl, n-C18:1) + H2O -> Phosphate + Phosphatidylglycerol (dioctadec-11-enoyl, n-C18:1) in the cytosol. Phosphatidylglycerol phosphate phosphatase (n-C18:1) (EC 3.1.3.27), no gene assigned.
- ATP [cytosol] + Phosphatidylglycerol (dioctadec-11-enoyl, n-C18:1) [cytosol] + H2O [cytosol] -> Phosphate [cytosol] + Phosphatidylglycerol (dioctadec-11-enoyl, n-C18:1) [periplasm] + H+ [cytosol] + ADP [cytosol]. Phosphatidylglycerol transport via ABC system (n-C18:1, periplasm), encoded by lcl_NC_006958_1_prot_WP_011014011_1_937 or lcl_NC_006958_1_prot_WP_011014362_1_1393 or lcl_NC_006958_1_prot_WP_011015020_1_2182.
- Protoheme [periplasm] -> Protoheme [extracellular space]. Protoheme transport irreversible out via diffusion (periplasm to extracellular), no gene assigned.
- H+ [periplasm] + Phenol [periplasm] -> Phenol [cytosol] + H+ [cytosol]. Phenol transport in via proton symport (periplasm), no gene assigned.
- Phenol [periplasm] <-> Phenol [extracellular space]. Phenol transport via diffusion (extra-organism to periplasm), no gene assigned.
- CO2 + H2O + Phenylphosphate <-> 4-Hydroxybenzoate + Phosphate + H+ in the cytosol. Phenylphosphate carboxylase (EC 6.4.1.-), no gene assigned.
- H+ [extracellular space] + Phosphate [extracellular space] <-> H+ [cytosol] + Phosphate [cytosol]. Phosphate reversible transport via symport, encoded by lcl_NC_006958_1_prot_WP_006285466_1_225.
- Phosphatidyl 1D myo inositol + H2O -> 1D-myo-Inositol 1-phosphate + H+ + 1,2-Diacyl-sn-glycerol (dihexadecanoyl, n-C16:0) in the cytosol. PLCD, no gene assigned.
- 1,2-Diacyl-sn-glycerol (dihexadecanoyl, n-C16:0) + ATP -> H+ + ADP + 1,2-dihexadecanoyl-sn-glycerol 3-phosphate in the cytosol. Diacylglycerol kinase (n-C16:0) (EC 2.7.1.107), encoded by lcl_NC_006958_1_prot_WP_011015227_1_2457.
- ATP [cytosol] + H2O [cytosol] + 1,2-dihexadecanoyl-sn-glycerol 3-phosphate [cytosol] -> 1,2-dihexadecanoyl-sn-glycerol 3-phosphate [periplasm] + Phosphate [cytosol] + H+ [cytosol] + ADP [cytosol]. Phosphatidate transport via ABC system (n-C16:0, periplasm), encoded by lcl_NC_006958_1_prot_WP_011014011_1_937 or lcl_NC_006958_1_prot_WP_011014362_1_1393 or lcl_NC_006958_1_prot_WP_011015020_1_2182.
- (R)-Pantothenate [extracellular space] + H+ [extracellular space] <-> (R)-Pantothenate [cytosol] + H+ [cytosol]. Pantothenate reversible transport via proton symport, encoded by lcl_NC_006958_1_prot_WP_011013917_1_810.
- Propionate (n-C3:0) [extracellular space] <-> Propionate (n-C3:0) [periplasm]. Propionate transport via diffusion, no gene assigned.
- Propionate (n-C3:0) [periplasm] + H+ [periplasm] -> Propionate (n-C3:0) [cytosol] + H+ [cytosol]. H+/Propionate symporter (periplasm), encoded by lcl_NC_006958_1_prot_WP_011013917_1_810.
- ATP + Propionate (n-C3:0) + CoA -> Propanoyl-CoA + ADP + Phosphate in the cytosol. Acetate-CoA ligase (ADP-forming) (EC 6.2.1.13), no gene assigned.
- Sodium [periplasm] + Propionate (n-C3:0) [periplasm] -> Sodium [cytosol] + Propionate (n-C3:0) [cytosol]. Na+/Propionate symporter (periplasm), encoded by lcl_NC_006958_1_prot_WP_011013917_1_810 or lcl_NC_006958_1_prot_WP_011014167_1_1128.
- 1-(5-Phosphoribosyl)-ATP + H2O -> H+ + Diphosphate + 1-(5-Phosphoribosyl)-AMP in the cytosol. Phosphoribosyl-ATP pyrophosphatase (EC 3.6.1.31), encoded by lcl_NC_006958_1_prot_WP_003856147_1_1464.
- L-Prolinylglycine [extracellular space] <-> L-Prolinylglycine [periplasm]. L-Prolinylglycine transport via diffusion (extracellular to periplasm), no gene assigned.
- Sodium [extracellular space] + L-Proline [extracellular space] -> Sodium [cytosol] + L-Proline [cytosol]. Na+/Proline-L symporter, encoded by lcl_NC_006958_1_prot_WP_011014167_1_1128.
- Sodium [periplasm] + L-Proline [periplasm] -> Sodium [cytosol] + L-Proline [cytosol]. Na+/Proline-L symporter (periplasm), encoded by lcl_NC_006958_1_prot_WP_011014167_1_1128.
- Putrescine [extracellular space] <-> Putrescine [periplasm]. Putrescine transport via diffusion (extracellular to periplasm), no gene assigned.
- Pyridoxal 5'-phosphate + H2O -> Pyridoxal + Phosphate in the cytosol. Pyridoxal 5-phosphate phosphatase (EC 3.1.3.74), encoded by lcl_NC_006958_1_prot_WP_003853955_1_2498 or lcl_NC_006958_1_prot_WP_011015468_1_2761 or lcl_NC_006958_1_prot_WP_011265914_1_2139.
- Pyruvate [periplasm] + Sodium [periplasm] -> Pyruvate [cytosol] + Sodium [cytosol]. Pyruvate transport via sodium symport, encoded by lcl_NC_006958_1_prot_WP_011013917_1_810.
- Ubiquinone + H+ + NADPH -> Ubiquinol + NADP+ in the cytosol. QRr, encoded by lcl_NC_006958_1_prot_WP_011265496_1_202.
- Raffinose [extracellular space] + H+ [extracellular space] -> H+ [cytosol] + Raffinose [cytosol]. Raffinose transport in via proton symport, no gene assigned.
- Ribitol [extracellular space] + H+ [extracellular space] -> H+ [cytosol] + Ribitol [cytosol]. Ribitol transport in via proton symporter, encoded by lcl_NC_006958_1_prot_WP_003857230_1_111.
- H2O + S-Ribosyl-L-homocysteine -> L-Homocysteine + D-Ribose in the cytosol. 5 deoxyribos 5 ylhomocysteinase (EC 4.4.1.21), no gene assigned.
- D-Ribose [extracellular space] <-> D-Ribose [periplasm]. Ribose transport via diffusion (extracellular to periplasm), no gene assigned.
- ADP + Reduced thioredoxin -> DADP + H2O + Oxidized thioredoxin in the cytosol. Ribonucleoside-diphosphate reductase (ADP) (EC 1.17.4.1), encoded by lcl_NC_006958_1_prot_WP_003861174_1_2844.
- UDP + Reduced thioredoxin -> H2O + DUDP + Oxidized thioredoxin in the cytosol. Ribonucleoside-diphosphate reductase (UDP) (EC 1.17.4.1), encoded by lcl_NC_006958_1_prot_WP_003861174_1_2844.